One subsystem of iECSF_1327, a genome-scale metabolic model of Escherichia coli SE15: 37 reactions and 28 genes.

1. Murein D,D-endopeptidase (murein3px4p) (periplasm)
   H2O + Two disacharide linked murein units, tripeptide crosslinked tetrapeptide (A2pm->D-ala) (middle of chain) → Two linked disacharide tetrapeptide and tripeptide murein units (uncrosslinked, middle of chain)  (periplasm)
   Genes: ECSF_3014 or ECSF_2205 or ECSF_2017

2. Murein lytic transglycosylase (murein4p3p) (periplasm)
   Two linked disacharide tetrapeptide and tripeptide murein units (uncrosslinked, middle of chain) → N-Acetyl-D-glucosamine(anhydrous)N-Acetylmuramyl-tripeptide + N-Acetyl-D-glucosamine(anhydrous)N-Acetylmuramyl-tetrapeptide  (periplasm)
   Genes: ECSF_1138 or ECSF_2397 or ECSF_2765 or ECSF_4327 or ECSF_2604 or ECSF_2495

3. N-Acetyl-D-glucosamine(anhydrous)N-Acetylmuramyl-tripeptide amidase (periplasm)
   N-Acetyl-D-glucosamine(anhydrous)N-Acetylmuramyl-tripeptide + H2O → L-alanine-D-glutamate-meso-2,6-diaminoheptanedioate + N-Acetyl-D-glucosamine(anhydrous)N-Acetylmuramic acid  (periplasm)
   Genes: ECSF_2296 or ECSF_2632 or ECSF_4055

4. Tripeptide (LalaDgluMdap) transport via ABC system (periplasm)
   L-alanine-D-glutamate-meso-2,6-diaminoheptanedioate [periplasm] + ATP [cytosol] + H2O [cytosol] → L-alanine-D-glutamate-meso-2,6-diaminoheptanedioate [cytosol] + ADP [cytosol] + H+ [cytosol] + Phosphate [cytosol]
   Genes: ECSF_1311 and ECSF_1225 and ECSF_1226 and ECSF_1227 and ECSF_1228

5. L-alanyl-gamma-D-glutamyl-meso-diaminopimelate hydrolase
   L-alanine-D-glutamate-meso-2,6-diaminoheptanedioate + H2O → Meso-2,6-Diaminoheptanedioate + L-alanine-D-glutamate  (cytosol)
   Genes: ECSF_1307

6. L-alanyl-gamma-glutamate epimerase, EC 5.1.1.20
   L-alanine-D-glutamate ⇌ L-alanine-L-glutamate  (cytosol)
   Genes: ECSF_1306

7. L-alanyl-gamma-L-glutamate peptidase, EC 3.4.13.18
   L-alanine-L-glutamate + H2O → L-Alanine + L-Glutamate  (cytosol)
   Genes: ECSF_0240

8. UDP-N-acetylmuramate:L-alanyl-gamma-D-glutamyl-meso-diaminopimelate ligase
   L-alanine-D-glutamate-meso-2,6-diaminoheptanedioate + ATP + UDP-N-acetylmuramate → ADP + H+ + Phosphate + UDP-N-acetylmuramoyl-L-alanyl-D-gamma-glutamyl-meso-2,6-diaminopimelate  (cytosol)
   Genes: ECSF_4122

9. GlcNAc-anhMurNAc transport in via proton symport (periplasm)
   N-Acetyl-D-glucosamine(anhydrous)N-Acetylmuramic acid [periplasm] + H+ [periplasm] → N-Acetyl-D-glucosamine(anhydrous)N-Acetylmuramic acid [cytosol] + H+ [cytosol]
   Genes: ECSF_0393

10. N-Acetyl-D-glucosamine(anhydrous)N-Acetylmuramyl beta -1,4-N-acetylglucosaminidase
   N-Acetyl-D-glucosamine(anhydrous)N-Acetylmuramic acid + H2O → N-Acetyl-D-glucosamine + 1,6-anhydrous-N-Acetylmuramate  (cytosol)
   Genes: ECSF_1007

11. N-acetylglucosamine kinase, EC 2.7.1.59
   N-Acetyl-D-glucosamine + ATP → N-Acetyl-D-glucosamine 6-phosphate + ADP + H+  (cytosol)
   Genes: ECSF_1019

12. 1,6-anhydrous-N-Acetylmuramate kinase
   1,6-anhydrous-N-Acetylmuramate + ATP + H2O → N-acetylmuramate 6-phosphate + ADP + H+  (cytosol)
   Genes: ECSF_1503

13. GlcNAc-anhMurNAc tripeptide transport in via proton symport (periplasm)
   N-Acetyl-D-glucosamine(anhydrous)N-Acetylmuramyl-tripeptide [periplasm] + H+ [periplasm] → N-Acetyl-D-glucosamine(anhydrous)N-Acetylmuramyl-tripeptide [cytosol] + H+ [cytosol]
   Genes: ECSF_0393

14. N-Acetyl-D-glucosamine(anhydrous)N-Acetylmuramyl-tripeptide amidase
   N-Acetyl-D-glucosamine(anhydrous)N-Acetylmuramyl-tripeptide + H2O → L-alanine-D-glutamate-meso-2,6-diaminoheptanedioate + N-Acetyl-D-glucosamine(anhydrous)N-Acetylmuramic acid  (cytosol)
   Genes: ECSF_0118

15. N-Acetyl-D-glucosamine(anhydrous)N-Acetylmuramyl-tripeptide beta -1,4-N-acetylglucosaminidase
   N-Acetyl-D-glucosamine(anhydrous)N-Acetylmuramyl-tripeptide + H2O → N-Acetyl-D-glucosamine + 1,6-anhydrous-N-Acetylmuramyl-tripeptide  (cytosol)
   Genes: ECSF_1007

16. Anhydrous-N-Acetylmuramyl-tripeptide amidase
   1,6-anhydrous-N-Acetylmuramyl-tripeptide + H2O → L-alanine-D-glutamate-meso-2,6-diaminoheptanedioate + 1,6-anhydrous-N-Acetylmuramate  (cytosol)
   Genes: ECSF_0118

17. N-Acetyl-D-glucosamine(anhydrous)N-Acetylmuramyl-tetrapeptide amidase (periplasm)
   N-Acetyl-D-glucosamine(anhydrous)N-Acetylmuramyl-tetrapeptide + H2O → L-alanine-D-glutamate-meso-2,6-diaminoheptanedioate-D-alanine + N-Acetyl-D-glucosamine(anhydrous)N-Acetylmuramic acid  (periplasm)
   Genes: ECSF_2296 or ECSF_2632 or ECSF_4055

18. Tetrapeptide L,D-carboxypeptidase (periplasm)
   L-alanine-D-glutamate-meso-2,6-diaminoheptanedioate-D-alanine + H2O → L-alanine-D-glutamate-meso-2,6-diaminoheptanedioate + D-Alanine  (periplasm)

19. Tetrapeptide (LalaDgluMdapDala) transport via ABC system (periplasm)
   L-alanine-D-glutamate-meso-2,6-diaminoheptanedioate-D-alanine [periplasm] + ATP [cytosol] + H2O [cytosol] → L-alanine-D-glutamate-meso-2,6-diaminoheptanedioate-D-alanine [cytosol] + ADP [cytosol] + H+ [cytosol] + Phosphate [cytosol]
   Genes: ECSF_1224 and ECSF_1225 and ECSF_1226 and ECSF_1227 and ECSF_1228

20. Tetrapeptide L,D-carboxypeptidase
   L-alanine-D-glutamate-meso-2,6-diaminoheptanedioate-D-alanine + H2O → L-alanine-D-glutamate-meso-2,6-diaminoheptanedioate + D-Alanine  (cytosol)
   Genes: ECSF_1137

21. UDP-N-acetylmuramate:L-alanyl-gamma-D-glutamyl-meso-diaminopimelate-D-alanine ligase
   L-alanine-D-glutamate-meso-2,6-diaminoheptanedioate-D-alanine + ATP + UDP-N-acetylmuramate → ADP + H+ + Phosphate + UDP-N-acetylmuramoyl-L-alanyl-D-gamma-glutamyl-meso-2,6-diaminopimelate-D-alanine  (cytosol)
   Genes: ECSF_4122

22. UDP-N-acetylmuramoyl-L-alanyl-D-gamma-glutamyl-meso-2,6-diaminopimelate-D-alanine L,D-carboxypeptidase
   H2O + UDP-N-acetylmuramoyl-L-alanyl-D-gamma-glutamyl-meso-2,6-diaminopimelate-D-alanine → D-Alanine + UDP-N-acetylmuramoyl-L-alanyl-D-gamma-glutamyl-meso-2,6-diaminopimelate  (cytosol)
   Genes: ECSF_1137

23. N-Acetyl-D-glucosamine(anhydrous)N-Acetylmuramyl-tetrapeptide L,D-carboxypeptidase (periplasmic)
   N-Acetyl-D-glucosamine(anhydrous)N-Acetylmuramyl-tetrapeptide + H2O → D-Alanine + N-Acetyl-D-glucosamine(anhydrous)N-Acetylmuramyl-tripeptide  (periplasm)

24. GlcNAc-anhMurNAc tetrapeptide transport in via proton symport (periplasm)
   N-Acetyl-D-glucosamine(anhydrous)N-Acetylmuramyl-tetrapeptide [periplasm] + H+ [periplasm] → N-Acetyl-D-glucosamine(anhydrous)N-Acetylmuramyl-tetrapeptide [cytosol] + H+ [cytosol]
   Genes: ECSF_0393

25. N-Acetyl-D-glucosamine(anhydrous)N-Acetylmuramyl-tetrapeptide amidase
   N-Acetyl-D-glucosamine(anhydrous)N-Acetylmuramyl-tetrapeptide + H2O → L-alanine-D-glutamate-meso-2,6-diaminoheptanedioate-D-alanine + N-Acetyl-D-glucosamine(anhydrous)N-Acetylmuramic acid  (cytosol)
   Genes: ECSF_0118

26. N-Acetyl-D-glucosamine(anhydrous)N-Acetylmuramyl-tetrapeptide L,D-carboxypeptidase
   N-Acetyl-D-glucosamine(anhydrous)N-Acetylmuramyl-tetrapeptide + H2O → D-Alanine + N-Acetyl-D-glucosamine(anhydrous)N-Acetylmuramyl-tripeptide  (cytosol)
   Genes: ECSF_1137

27. N-Acetyl-D-glucosamine(anhydrous)N-Acetylmuramyl-tetrapeptide beta -1,4-N-acetylglucosaminidase
   N-Acetyl-D-glucosamine(anhydrous)N-Acetylmuramyl-tetrapeptide + H2O → N-Acetyl-D-glucosamine + 1,6-anhydrous-N-Acetylmuramyl-tetrapeptide  (cytosol)
   Genes: ECSF_1007

28. Anhydrous-N-Acetylmuramyl-tetrapeptide amidase
   1,6-anhydrous-N-Acetylmuramyl-tetrapeptide + H2O → L-alanine-D-glutamate-meso-2,6-diaminoheptanedioate-D-alanine + 1,6-anhydrous-N-Acetylmuramate  (cytosol)
   Genes: ECSF_0118

29. Anhydrous-N-Acetylmuramyl-tetrapeptide L,D-carboxypeptidase
   1,6-anhydrous-N-Acetylmuramyl-tetrapeptide + H2O → D-Alanine + 1,6-anhydrous-N-Acetylmuramyl-tripeptide  (cytosol)
   Genes: ECSF_1137

30. Murein D,D-endopeptidase (murein5px4p) (periplasm)
   H2O + Two disacharide linked murein units, pentapeptide crosslinked tetrapeptide (A2pm->D-ala) (middle of chain) → Two linked disacharide pentapeptide and tetrapeptide murein units (uncrosslinked, middle of chain)  (periplasm)
   Genes: ECSF_3014 or ECSF_2205 or ECSF_2017

31. Murein D,D-endopeptidase (murein4px4px4p) (periplasm)
   H2O + Three disacharide linked murein units (tetrapeptide crosslinked tetrapeptide (A2pm->D-ala) & tetrapeptide corsslinked tetrapeptide (A2pm->D-ala)) (middle of chain) → Three disacharide linked murein units (tetrapeptide crosslinked tetrapeptide (A2pm->D-ala), one uncrosslinked tetrapaptide) (middle of chain)  (periplasm)
   Genes: ECSF_3014 or ECSF_2205 or ECSF_2017

32. Murein lytic transglycosylase (murein4px4p4p) (periplasm)
   Three disacharide linked murein units (tetrapeptide crosslinked tetrapeptide (A2pm->D-ala), one uncrosslinked tetrapaptide) (middle of chain) → N-Acetyl-D-glucosamine(anhydrous)N-Acetylmuramyl-tetrapeptide + Two disacharide linked murein units, tetrapeptide corsslinked tetrapeptide (A2pm->D-ala) (middle of chain)  (periplasm)
   Genes: ECSF_2495 or ECSF_1138 or ECSF_2765 or ECSF_2397 or ECSF_4327 or ECSF_2604

33. Murein D,D-endopeptidase (murein4px4p) (periplasm)
   H2O + Two disacharide linked murein units, tetrapeptide corsslinked tetrapeptide (A2pm->D-ala) (middle of chain) → Two linked disacharide tetrapeptide murein units (uncrosslinked, middle of chain)  (periplasm)
   Genes: ECSF_3014 or ECSF_2205 or ECSF_2017

34. Murein lytic transglycosylase (murein4p4p) (periplasm)
   Two linked disacharide tetrapeptide murein units (uncrosslinked, middle of chain) → 2 N-Acetyl-D-glucosamine(anhydrous)N-Acetylmuramyl-tetrapeptide  (periplasm)
   Genes: ECSF_2397 or ECSF_2765 or ECSF_4327 or ECSF_2604 or ECSF_2495 or ECSF_1138

35. Murein L,D-endopeptidase (murein3px3p) (periplasm)
   H2O + Two disacharide linked murein units, tripeptide crosslinked tripeptide (A2pm->A2pm) (middle of chain) → Two linked disacharide tripeptide murein units (uncrosslinked, middle of chain)  (periplasm)

36. Murein lytic transglycosylase (murein3p3p) (periplasm)
   Two linked disacharide tripeptide murein units (uncrosslinked, middle of chain) → 2 N-Acetyl-D-glucosamine(anhydrous)N-Acetylmuramyl-tripeptide  (periplasm)
   Genes: ECSF_1138 or ECSF_2765 or ECSF_2397 or ECSF_4327 or ECSF_2604 or ECSF_2495

37. Murein L,D-endopeptidase (murein5px3p) (periplasm)
   H2O + Two disacharide linked murein units, pentapeptide corsslinked tripeptide (A2pm->A2pm) (middle of chain) → Two linked disacharide pentapeptide and tripeptide murein units (uncrosslinked, middle of chain)  (periplasm)

Subsystem: Murein Recycling